Organism: Homo sapiens
Source: CollecTRI2
Regulator class: other regulator or complex
Content: signed links from curated resources and from text mining of abstracts (ExTRI2); counts in brackets are statements of an increase or a decrease

Activated targets (1):
- TNF (tumor necrosis factor): SIGNOR (2 up, 0 down); PMID 30403180

Repressed targets (2):
- BCL2 (BCL2 apoptosis regulator): SIGNOR (0 up, 3 down); PMID 30403180
- CASP3 (caspase 3): SIGNOR (0 up, 3 down); PMID 30403180

Regulator: RBM10 (RNA binding motif protein 10)
